MNXR99435: fatty-acid-synthase---tri-methyl-lignoceric-acid

Reaction: (S)-methylmalonyl-CoA (MNXM1107904) + Tri-methyl behenic acid (MNXM6457) + 2 NADPH (MNXM738702) = CO2 (MNXM13) + Tri-methyl lignoceric acid (MNXM4851) + 2 NADP(+) (MNXM5) + CoA (MNXM727276) + H2O (WATER)
Not balanced or not checked.

The same reaction in each source database:
- BiGG FASm2201: CO2 CO2 + Coenzyme A + H2O H2O + 2 Nicotinamide adenine dinucleotide phosphate + Tri-methyl lignoceric acid = 3 H+ + (S)-Methylmalonyl-CoA + 2 Nicotinamide adenine dinucleotide phosphate - reduced + Tri-methyl behenic acid
- ModelSEED rxn10766 (fatty-acid-synthase---tri-methyl-lignoceric-acid; FASm2201; fatty acid synthase - tri-methyl lignoceric acid): 2 NADPH + 3 H+ + D-methylmalonyl-CoA + tri-methyl behenic acid = H2O + 2 NADP + CoA + CO2 + tri-methyl lignoceric acid
